Relations of Homo sapiens MRM3 in Comparative Toxicogenomics Database, through Pathway Commons
Pathway Commons computed the links between genes from records about chemicals. Many just mean that two genes share a chemical or a treatment in the cited papers.

MRM3 has its expression controlled by ESR2 [PMID 20884965].
MRM3 has its state changed by OGA.
MRM3 is affected by 4,4'-sulfonyldiphenol [PMID 34186270]; Aflatoxin B2 alpha [PMID 30157460]; N(alpha)-methyl-L-tryptophan [PMID 31054353]; Vitamin E [PMID 19244175]; aflatoxin B1 [PMID 30157460]; aristolochic acid A [PMID 33212167]; atrazine [PMID 22378314]; benzo[a]pyrene [PMID 20106945, 21632981, 27901495, 32717239]; benzo[e]pyrene [PMID 30157460]; carbamazepine [PMID 25979313]; cyclosporin A [PMID 25562108]; cylindrospermopsin [PMID 24921660]; enzyme inhibitor [PMID 23301498]; genistein [PMID 20884965]; methapyrilene [PMID 30157460]; methylarsonous acid [PMID 24625837]; nickel atom [PMID 14575637]; ozone [PMID 35430440]; ribonucleotide; temozolomide [PMID 31758290]; trichostatin A [PMID 14575637].